A glycan

[Properties]
  Mass: 689.6 (Cer)
  Composition: (Gal)2 (Glc)1 (GlcNAc)1 (Cer)1

The glycan described above: (Gal)2 (Glc)1 (GlcNAc)1 (Cer)1
KEGG glycan G06765

[Cross-references]
  CCSD
  GlyTouCan: G80494PJ
  JCGGDB: JCGG-STR001933
